Possible Homo sapiens genes, matched automatically to the figure's text: TH, COMT, DBH

Caption: The figures show the metabolism and role of biotin, cobalamin, and pyridoxine in various pathways. depicts the biotin-biotinidase cycle. illustrates the pathway for the metabolism of tyrosine and tryptophan, and the role of aromatic amino acid decarboxylase and its cofactor vitamin B6. highlights the metabolism of cobalamin to its to active forms: methylcobalamin and adenosylcobalamin and their role in methylation of homocysteine to methionine and conversion of methyl-malonyl-CoA to succinyl-CoA
Paper: Vitamin-Responsive Movement Disorders in Children. Vishal Sondhi, et al. Ann Indian Acad Neurol. 2020 May-Jun;23(3):325-331. PMC7313573, F1
Pathway figure: Figures show the metabolism and role of biotin, cobalamin, and pyridoxine in various pathways
